# (Fuc)1 (Glc)1
KEGG glycan G08894

Properties
* Mass: 326.3
* Composition: (Fuc)1 (Glc)1

Cross-references
* CCSD
* GlyTouCan: G84539QA
* JCGGDB: JCGG-STR014341
